3alpha,7alpha-Dihydroxy-5beta-cholestan-26-al + Oxygen + 2 H+ + 2 Reduced adrenal ferredoxin <=> 3alpha,7alpha-Dihydroxy-5beta-cholestanate + H2O + 2 Oxidized adrenal ferredoxin
KEGG reaction R08760

Equation
3alpha,7alpha-Dihydroxy-5beta-cholestan-26-al + Oxygen + 2 H+ + 2 Reduced adrenal ferredoxin <=> 3alpha,7alpha-Dihydroxy-5beta-cholestanate + H2O + 2 Oxidized adrenal ferredoxin

Compounds
* H2O (C00001, H2O)
* Oxygen (C00007, O2)
* H+ (C00080, H)
* Reduced adrenal ferredoxin (C00662)
* Oxidized adrenal ferredoxin (C00667)
* 3alpha,7alpha-Dihydroxy-5beta-cholestanate (C04554, C27H46O4)
* 3alpha,7alpha-Dihydroxy-5beta-cholestan-26-al (C05445, C27H46O3)

Substrate-product pairs
* NADPH / NADP+ (RC00001)
* 3alpha,7alpha-Dihydroxy-5beta-cholestanate / 3alpha,7alpha-Dihydroxy-5beta-cholestan-26-al (RC00242)

Pathways
* Primary bile acid biosynthesis (map00120)
* Metabolic pathways (map01100)

Modules
* Bile acid biosynthesis, cholesterol => cholate/chenodeoxycholate (M00104)

Enzymes
* cholestanetriol 26-monooxygenase (EC 1.14.15.15)

Orthologs
* cholestanetriol 26-monooxygenase (CYP27A1, K00488): human CYP27A1
